tylactone synthase 1
KEGG ortholog K15988
Symbol: tylG1

Reactions catalysed
* 5 Methylmalonyl-CoA + 2 Malonyl-CoA + (2S)-Ethylmalonyl-CoA + 7 NADPH + 7 H+ <=> 8 CoA + Tylactone + 8 CO2 + 3 H2O + 7 NADP+ (R06448)

Pathways
* Biosynthesis of 12-, 14- and 16-membered macrolides (map00522)
* Type I polyketide structures (map01052)
* Metabolic pathways (map01100)
* Biosynthesis of secondary metabolites (map01110)

Modules
* Tylosin biosynthesis, methylmalonyl-CoA + malonyl-CoA => tylactone => tylosin (M00773)

Functional classification
* KEGG Orthology (KO) > Brite Hierarchies > Protein families: metabolism > Polyketide biosynthesis proteins
* Polyketide biosynthesis proteins > Polyketide synthase (PKS) > Modular type I PKS > cis-AT PKS > Tylactone synthase

References
* Rawlings BJ. Type I polyketide biosynthesis in bacteria (part B). Nat Prod Rep 18:231-81 (2001) doi:10.1039/B100191O
* Butler AR et al. Impact of thioesterase activity on tylosin biosynthesis in Streptomyces fradiae. Chem Biol 6:287-92 (1999) doi:10.1016/S1074-5521(99)80074-X
